Organism: Mycobacterium leprae (strain TN)

Member: 4-aminobutyrate aminotransferase, gene gabT (ML0485), UniProt P40829, EC 2.6.1.19, 2.6.1.22
  4-aminobutanoate + 2-oxoglutarate = succinate semialdehyde + L-glutamate [RHEA:23352]
  (S)-3-amino-2-methylpropanoate + 2-oxoglutarate = 2-methyl-3-oxopropanoate + L-glutamate [RHEA:13993]
  Cofactors: pyridoxal 5'-phosphate

Pathway: 4-aminobutanoate degradation (amino-acid degradation) in Mycobacterium leprae (strain TN).
